A KEGG ortholog group

The ortholog described above: N-carbamoyl-D-amino-acid hydrolase
KEGG ortholog K01459
EC: 3.5.1.77
